Relations of Homo sapiens KLHL12 in Comparative Toxicogenomics Database, through Pathway Commons
Gene-to-gene relations here were derived automatically, often by joining two papers through a shared chemical. They need not mean that one gene acts on the other.

KLHL12 is affected by (-)-epigallocatechin 3-gallate [PMID 22079256]; 2-methylcholine [PMID 21179406]; 5-aza-2'-deoxycytidine [PMID 23300844]; CGP 52608 [PMID 28238834]; Resveratrol [PMID 23557933]; acrylamide [PMID 32763439]; aflatoxin B1 [PMID 27153756]; all-trans-retinoic acid [PMID 21934132]; aristolochic acid A [PMID 33212167]; benzene [PMID 19162166]; benzo[a]pyrene [PMID 27901495]; benzo[a]pyrene diol epoxide I [PMID 19150397]; butanal [PMID 26079696]; cadmium atom [PMID 35301059]; cisplatin [PMID 23300844, 27392435]; doxorubicin [PMID 29803840]; ethyl methanesulfonate [PMID 23649840]; methyl methanesulfonate [PMID 23649840]; pentanal [PMID 26079696]; potassium chromate [PMID 22079256]; sunitinib [PMID 31533062]; valproic acid [PMID 23179753, 25979313].
KLHL12 is in a complex with RORA.